KHDRBS3: innate immunity interactions
Curated in InnateDB. Organism: Homo sapiens.

- BMI1 interacts with KHDRBS3 (physical association). coimmunoprecipitation, epithelial cell, prostate gland, PMID 24457600; affinity chromatography technology, PMID 24457600